Reaction: UDP-N-acetyl-D-glucosamine:protein beta-N-acetyl-D-glucosaminyltransferase
KEGG reaction R00417

Equation
UDP-N-acetyl-alpha-D-glucosamine + Protein asparagine <=> UDP + 4-N-(N-Acetyl-D-glucosaminyl)-protein

Compounds
  UDP (C00015, C9H14N2O12P2)
  UDP-N-acetyl-alpha-D-glucosamine (C00043, C17H27N3O17P2)
  Protein asparagine (C03021, C5H7N3O3R2)
  4-N-(N-Acetyl-D-glucosaminyl)-protein (C04375, C13H20N4O8R2)

Substrate-product pairs
  UDP / UDP-N-acetyl-alpha-D-glucosamine (RC00005)
  Protein asparagine / 4-N-(N-Acetyl-D-glucosaminyl)-protein (RC00482)

Enzymes
  protein N-acetylglucosaminyltransferase (EC 2.4.1.94)

Cross-references
  RHEA: 16536
